Relations of Homo sapiens LINC00520 in Comparative Toxicogenomics Database, through Pathway Commons

LINC00520 is affected by 3,4-dichloroaniline [PMID 24172598]; Copper [PMID 20971185]; Lactic Acid [PMID 30851411]; S-(1,2-dichlorovinyl)-L-cysteine [PMID 35811015]; aldehyde [PMID 25014914]; bisphenol A [PMID 31601247]; butanal [PMID 26079696]; diuron [PMID 24172598]; fulvestrant [PMID 31601247]; lipopolysaccharide [PMID 35811015]; nickel atom [PMID 25583101]; pentanal [PMID 26079696]; propanal [PMID 26079696]; testosterone enanthate [PMID 17440010].